Reaction: H(+) (MNXM1) + codeinone (MNXM726877) + NADPH (MNXM738702) = NADP(+) (MNXM5) + codeine (MNXM729654)
Mass and charge balanced.
Compounds:
- H(+) (MNXM1; mnx:PROTON), H, charge 1, SMILES [H+]
- codeinone (MNXM726877; chebi:58473), C18H20NO3, charge 1, SMILES COC1=C2O[C@H]3C(=O)C=C[C@H]4[C@H]5CC(=C2[C@@]34CC[NH+]5C)C=C1
- NADPH (MNXM738702; chebi:57783), C21H26N7O17P3, charge -4, SMILES NC(=O)C1=CN([C@@H]2O[C@H](COP(=O)([O-])OP(=O)([O-])OC[C@H]3O[C@@H](N4C=NC5=C4N=CN=C5N)[C@H](OP(=O)([O-])[O-])[C@@H]3O)[C@@H](O)[C@H]2O)C=CC1
- NADP(+) (MNXM5; chebi:58349), C21H25N7O17P3, charge -3, SMILES NC(=O)C1=CC=C[N+]([C@@H]2O[C@H](COP(=O)([O-])OP(=O)([O-])OC[C@H]3O[C@@H](N4C=NC5=C4N=CN=C5N)[C@H](OP(=O)([O-])[O-])[C@@H]3O)[C@@H](O)[C@H]2O)=C1
- codeine (MNXM729654; chebi:57871), C18H22NO3, charge 1, SMILES COC1=CC=C2C[C@@H]3[C@@H]4C=C[C@H](O)[C@@H]5OC1=C2[C@]45CC[NH+]3C

The same reaction in each source database:
- KEGG: Codeine + NADP+ <=> Codeinone + NADPH + H+
- MetaCyc: codeine + NADP+ <= codeinone + NADPH + H+
- Rhea: codeine + NADP(+) = codeinone + NADPH + H(+)
- SABIO-RK: NADP+ + Codeine = H+ + NADPH + 7,8-Didehydro-4,5-epoxy-3-methoxy-17-methoxy-(5_)-morphinan-6-one
- ModelSEED: NADP + Codeine = NADPH + H+ + Codeinone

Names: codeine:NADP+ oxidoreductase; R05124; codeinone reductase (NADPH); morphine 6-dehydrogenase
EC numbers: 1.1.1.218 (morphine 6-dehydrogenase); 1.1.1.247 (codeinone reductase (NADPH))
Source identifiers: KEGG R05124, MetaCyc 1.1.1.247-RXN, Rhea 19209, SABIO-RK 4745, ModelSEED rxn03473
MetaNetX MNXR149142
